PDS1 (SGD:S000002520)
Organism: Saccharomyces cerevisiae S288C
Type: Gene Ontology causal activity model

Annotated activities:
- PDS1 has enzyme binding; input ESP1 [PMID 11149918]
- PDS1 acts in recombinational repair [PMID 15533838]
- PDS1 acts in meiosis I [PMID 19001291]
- PDS1 acts in mitotic sister chromatid segregation [PMID 9635435]
- PDS1 acts in negative regulation of exit from mitosis (happens during mitotic anaphase) [PMID 27418100]
- PDS1 acts in intracellular protein localization [PMID 11149918]
- PDS1 acts in DNA damage response [PMID 27325700]
Other statements:
- PDS1 (located in cytoplasm) [PMID 19520826]
- PDS1 (located in nucleus) [PMID 19520826]
- PDS1 (located in spindle) [PMID 11149918]